Type: protein
Organism: Homo sapiens

Targets:
- [this protein] up-regulates the activity of H3-3A by methylation at Lys 10. PMID 20404330
- [this protein] up-regulates the activity of H3-4 by methylation at Lys 10. PMID 20404330
- [this protein] up-regulates the activity of H3C1 by methylation at Lys 10. PMID 20404330
- [this protein] up-regulates the activity of Histone H3 (protein family) by methylation. PMID 20404330

Regulator: SETDB2
Identifier: Q96T68
Protein name: Histone-lysine N-methyltransferase SETDB2